Organism: Rickettsia conorii (strain ATCC VR-613 / Malish 7)

Sub-pathway: dUMP from dCTP (dUTP route)
Step 1 of 2: dCTP deaminase, gene dcd (RC0099), UniProt Q92JG8, EC 3.5.4.13
  dCTP + H2O + H(+) = dUTP + NH4(+) [RHEA:22680]
  Function: Catalyzes the deamination of dCTP to dUTP.
  Evidence for the pathway: by sequence model
Step 2 of 2: Deoxyuridine 5'-triphosphate nucleotidohydrolase, gene dut (RC0546), UniProt Q92I74, EC 3.6.1.23
  dUTP + H2O = dUMP + diphosphate + H(+) [RHEA:10248]
  Cofactors: Mg(2+)
  Evidence for the pathway: by sequence model

Pathway: dUMP biosynthesis (pyrimidine metabolism) in Rickettsia conorii (strain ATCC VR-613 / Malish 7).
